Reaction: ATP <-> Enzyme-ATP complex (SABIO-RK)

Trypanosoma brucei: trypanothione synthase (EC 6.3.1.9), tryS (Q8IEX1). Source: Dissecting the catalytic mechanism of Trypanosoma brucei trypanothione synthetase by kinetic analysis and computational modeling (PMID 23814051).
  - ATP => Enzyme-ATP complex